Bile acid derivatives from gut microbiota promote GBPs-mediated activation of caspase-4/11 by LPS through lncRNA57RIK
Bile acid derivatives from gut microbiota promote GBPs-mediated activation of caspase-4/11 by LPS through lncRNA57RIK. Yunhuan Gao, et al. Int J Biol Sci. 2024;20(15). PMC11628326, F8

Bile acid derivatives from gut microbiota promote GBPs-mediated activation of caspase-4/11 by LPS through lncRNA57RIK. BA metabolites such as DCA induce lncRNA57RIK expression through SIPR2 mediated signal pathways, which can be promoted by H3K4me3 enrichments. The generated LncRNA57RIK can mediate the binding of caspase-4/11 with GBP1 induced by IFNγ to transfer LPS onto caspase-4/11, and finally activate caspase-4/11 to cause IL-1β maturation and cellular pyroptosis

Text mining of the figure suggests these Homo sapiens genes: HADHA, LGALS1, PIAS1, TMEM132A, NLRP3, GSDMD, IL1A, IL1B
